Ortholog: apoptotic protease-activating factor
KEGG ortholog K02084
Symbol: APAF1

Pathways
- Platinum drug resistance (map01524)
- p53 signaling pathway (map04115)
- Apoptosis (map04210)
- Apoptosis - fly (map04214)
- Apoptosis - multiple species (map04215)
- Alzheimer disease (map05010)
- Parkinson disease (map05012)
- Amyotrophic lateral sclerosis (map05014)
- Huntington disease (map05016)
- Prion disease (map05020)
- Pathways of neurodegeneration - multiple diseases (map05022)
- Legionellosis (map05134)
- Tuberculosis (map05152)
- Hepatitis C (map05160)
- Hepatitis B (map05161)
- Measles (map05162)
- Influenza A (map05164)
- Herpes simplex virus 1 infection (map05168)
- Epstein-Barr virus infection (map05169)
- Pathways in cancer (map05200)
- Small cell lung cancer (map05222)
- Lipid and atherosclerosis (map05417)

Genes in model organisms
- Homo sapiens (human): APAF1
- Mus musculus (house mouse): Apaf1
- Drosophila melanogaster (fruit fly): Dark
- Rattus norvegicus (rat): Apaf1
- Danio rerio (zebrafish): apaf1

References
- Zou H et al. Apaf-1, a human protein homologous to C. elegans CED-4, participates in cytochrome c-dependent activation of caspase-3. Cell 90:405-13 (1997) PMID:9267021
- Hara H et al. The apoptotic protease-activating factor 1-mediated pathway of apoptosis is dispensable for negative selection of thymocytes. J Immunol 168:2288-95 (2002) doi:10.4049/jimmunol.168.5.2288
